L-histidine degradation into L-glutamate in Bacteroides fragilis (strain YCH46)

Class: Amino-acid degradation

Sub-pathway: N-formimidoyl-L-glutamate from L-histidine
Step 3 of 3: Imidazolonepropionase, gene hutI (BF4146), UniProt Q64NP4, EC 3.5.2.7
  4-imidazolone-5-propanoate + H2O = N-formimidoyl-L-glutamate [RHEA:23660]
  Cofactors: Zn(2+), Fe(3+)
  Location: Cytoplasm
  Function: Catalyzes the hydrolytic cleavage of the carbon-nitrogen bond in imidazolone-5-propanoate to yield N-formimidoyl-L-glutamate. It is the third step in the universal histidine degradation pathway.
  Evidence for the pathway: by sequence model
